Caffeine metabolism pathway and metabolites
Genetic susceptibility to caffeine intake and metabolism: a systematic review. Jazreel Ju-Li Low, et al. J Transl Med. 2024;22(NA). PMC11515775, F2

Caffeine metabolism pathway and metabolites. Caffeine is primarily metabolized in the liver, undergoing demethylation and oxidation. The main route of caffeine metabolism in humans is via CYP1A2 catalyzed N-3 demethylation to paraxanthine (around 84%), N-1 demethylation to theophylline (around 8%) and N-7 demethylation to theobromine (around 8%). Other than theobromine, paraxanthine, and theophylline, the major metabolites in urine are 3-methylxanthine, 1-methylxanthine, 1-methyl uric acid, 5-acetylamine-6-formylamine-3-methyluracil (AFMU), 5-acetylamino-6-amino-3-methyluracil, 1,7-dimethyl uric acid and 3,7-dimethyl uric acid, which are secondary metabolites of theobromine, paraxanthine, and theophylline catalyzed by CYP1A2, CYP2A6, N-acetyltransferase 2 and xanthine oxidase

Candidate Homo sapiens genes, from OCR of the figure and alias matching: AHR, POR, CYP1A2, NAT2, CYP2A6, ABCG2
